Text mining of the figure suggests these Homo sapiens genes: MEMO1, S1PR1, MBTPS1

Caption: S1PR1 can be activated by extracellular (red arrow) and intracellular (blue arrow) S1P. Our in vitro data demonstrate that Memo has an important role in the cell-autonomous pathway activating S1PR1 by intracellular S1P. In MEFs, absence of Memo results in a defect in cell-autonomous activation of S1PR1 during cell migration induced by PDGF. In HUVECs, knockdown of Memo results in defects in survival and junction stabilization, both of which were rescued by addition of exogenous S1P.
Paper: Memo Has a Novel Role in S1P Signaling and Crucial for Vascular Development. Shunya Kondo, et al. PLoS One. 2014;9(4):e94114. PMC3979765, F9
Pathway figure: Memo Has a Novel Role in S1P Signaling and Crucial for Vascular Development
